mannose-6-phosphate isomerase
KEGG ortholog K01809
Symbol: manA, MPI
EC: 5.3.1.8

Reactions catalysed:
* D-Mannose 6-phosphate <=> D-Fructose 6-phosphate (R00772)
* D-Mannose 6-phosphate <=> beta-D-Fructose 6-phosphate (R01819)

Pathways:
* Fructose and mannose metabolism (map00051)
* Amino sugar and nucleotide sugar metabolism (map00520)
* Metabolic pathways (map01100)
* Biosynthesis of secondary metabolites (map01110)
* Biosynthesis of cofactors (map01240)
* Biosynthesis of nucleotide sugars (map01250)

Modules:
* Ascorbate biosynthesis, plants, fructose-6P => ascorbate (M00114)
* GDP-Man biosynthesis, Fru-6P => GDP-Man (M01000)
* GDP-D-Rha4N biosynthesis, Fru-6P => GDP-D-Rha4N (M01006)

Diseases:
* Congenital disorders of glycosylation type I (H00118)

Functional classification:
* Enzymes > 5. Isomerases > 5.3  Intramolecular oxidoreductases > 5.3.1  Interconverting aldoses and ketoses, and related compounds > 5.3.1.8  mannose-6-phosphate isomerase

Genes in model organisms:
* Homo sapiens (human): MPI
* Mus musculus (house mouse): Mpi
* Drosophila melanogaster (fruit fly): Mpi
* Caenorhabditis elegans (nematode): C05C8.7, ZK632.4
* Saccharomyces cerevisiae (budding yeast): PMI40
* Arabidopsis thaliana (thale cress): DIN9, MEE31
* Escherichia coli K-12 MG1655: manA
* Bacillus subtilis subsp. subtilis 168: gmuF, manA, yvyI
* Rattus norvegicus (rat): Mpi
* Danio rerio (zebrafish): mpi
* Schizosaccharomyces pombe (fission yeast): mpi1
* Oryza sativa japonica (Japanese rice): 4325991, 4350861
* Mycobacterium tuberculosis H37Rv: manA
* Synechocystis sp. PCC 6803: rfbM, manA

Cross-references:
* COG: COG1482
* GO: 0004476

References:
* Miles JS and Guest JR. Nucleotide sequence and transcriptional start point of the phosphomannose isomerase gene (manA) of Escherichia coli. Gene 32:41-8 (1984) PMID:6397402
